# G3BP1
Type: protein
Organism: Homo sapiens
Identifier: Q13283
Protein name: Ras GTPase-activating protein-binding protein 1

Curated causal relations that act on it:
- CAPRIN1 (Caprin-1) up-regulates the activity of G3BP1 by binding.
  Evidence (PMID 17210633; Homo sapiens): Caprin-1 and G3BP-1 were directly or indirectly associated in a stable complex. The Caprin-1/G3BP-1 complex occurs in cytoplasmic RNA granules
- G3BP2 (Ras GTPase-activating protein-binding protein 2) up-regulates the activity of G3BP1 by binding.
  Evidence (PMID 23279204; Homo sapiens, HEK-293 cell): Ras-GTPase-activating protein SH3 domain-binding protein 1 (G3BP1) is a component of SGs that initiates the assembly of SGs by forming a multimer. In this study, we examined the role of G3BP2, a close relative of G3BP1, in SG formation. Although single knockdown of either G3BP1 or G3BP2 in 293T cells partially reduced the number of SG-positive cells induced by arsenite, the knockdowns of both genes significantly reduced the number. G3BP2 formed a homo-multimer and a hetero-multimer with G3BP1. Moreover, like G3BP1, the overexpression of G3BP2 induced SGs even without stress stimuli.
- Viral_dsRNA (stimulus) up-regulates the activity of G3BP1 by binding.
  Evidence (PMID 30804210): The RGG domain of G3BP1 could mediate the direct binding of HCV-dsRNA and poly(IC)
- PARP10 (Protein mono-ADP-ribosyltransferase PARP10) up-regulates the activity of G3BP1 by post translational modification.
  Evidence (PMID 37873303; Homo sapiens, U2-OS cell): Further, we pinpoint the core SG component, G3BP1, as a PARP10 substrate and find that PARP10 regulates SG assembly driven by both G3BP1 and its modeled mechanism. Intriguingly, while PARP10 only adds a single ADP-ribose unit to proteins, G3BP1 is PARylated, suggesting its potential role as a scaffold for protein recruitment. PARP10 knockdown alters the SG core composition, notably decreasing translation factor presence.
- N (Nucleoprotein, Severe acute respiratory syndrome coronavirus 2) down-regulates the activity of G3BP1 by binding.
  Evidence (PMID 32353859; Homo sapiens): N targets stress granule protein G3BP1, an essential antiviral protein which is known to induce innate immune response through multiple mechanisms
- CSNK2A1 (Casein kinase II subunit alpha) down-regulates the activity of G3BP1 by phosphorylation at Ser149 (VTEPQEEsEEEVEEP).
  Evidence (PMID 27920254; Homo sapiens, U2-OS cell): We also show that casein kinase 2 phosphorylates G3BP1 at serine 149 in vitro and in cells. These data support a role for casein kinase 2 in regulation of protein synthesis by downregulating stress granule formation through G3BP1.CK2 regulates SG disassembly during stress recovery.G3BP1 is among the strongest SG nucleating proteins, and previous work indicated that G3BP1 phosphorylation at S149 restricts stress granule assembly by partly inhibiting G3BP1 oligomerization